EC 1.1.1.231: 15-hydroxyprostaglandin-I dehydrogenase (NADP(+))

Other names: PG I2 dehydrogenase; prostacyclin dehydrogenase
Class: Oxidoreductases (EC 1.-.-.-) > Acting on the CH-OH group of donors (EC 1.1.-.-) > With NAD(+) or NADP(+) as acceptor (EC 1.1.1.-)
Reaction catalysed:
- prostaglandin I2 + NADP(+) = 15-dehydro-prostaglandin I2 + NADPH + H(+)
Rhea reactions: prostaglandin I2 + NADP(+) = 15-dehydro-prostaglandin I2 + NADPH + H(+) (RHEA:21420)
Comments:
- Specific for prostaglandin I2.
